Gng5 (MGI:MGI:109164)
Organism: Mus musculus
Type: Gene Ontology causal activity model

Annotated activities:
- Gng5 has PDZ domain binding [sequence orthology: PMID 23209302]
- Gng5 acts causally upstream of or within positive regulation of secondary heart field cardioblast proliferation [mutant phenotype: PMID 24599258]
- Gng5 acts causally upstream of or within positive regulation of neural precursor cell proliferation [mutant phenotype: PMID 24599258]
Other statements:
- Gng5 (located in mitochondrion) [high throughput direct assay: PMID 18614015]
- Gng5 (part of G-protein beta/gamma-subunit complex) [sequence orthology: PMID 21812758]